mitochondrial tRNA modification (GO:0070900 ) tyrosine
Organism: Schizosaccharomyces pombe, Schizosaccharomyces pombe 972h-
Type: Gene Ontology causal activity model

Activities:
1. ATP:3'-cytidine-cytidine-tRNA adenylyltransferase activity, enabled by cca2 [biological aspect of ancestor, direct assay: GO_REF:0000033, PMID 30528393]
   occurs in: mitochondrial matrix [GO_REF:0000111]
   part of: mitochondrial tRNA 3'-end processing [GO_REF:0000033, PMID 30528393]
   provides input for step 4 (slm3 tRNA-uridine 2-sulfurtransferase activity) [biological aspect of ancestor, direct assay: GO_REF:0000033, PMID 30528393]
2. GTPase activity, enabled by mss1 [evidence: GO_REF:0000002]
   occurs in: mitochondrial matrix [GO_REF:0000111]
   part of: mitochondrial tRNA wobble uridine modification [GO_REF:0000024]
   directly positively regulates (+) step 5 (ips1 tRNA 5-taurinomethyluridine synthase activity)
3. cysteine desulfurase activity, enabled by nfs1 [biological aspect of ancestor, sequence orthology: GO_REF:0000024, GO_REF:0000033]
   occurs in: mitochondrial matrix [GO_REF:0000024]
   part of: mitochondrial tRNA wobble position uridine thiolation [GO_REF:0000111]
   provides input for step 4 (slm3 tRNA-uridine 2-sulfurtransferase activity) [biological aspect of ancestor, sequence orthology: GO_REF:0000024, GO_REF:0000033]
4. tRNA-uridine 2-sulfurtransferase activity, enabled by slm3 [sequence orthology: GO_REF:0000051]
   occurs in: mitochondrial matrix [GO_REF:0000111]
   part of: mitochondrial tRNA wobble position uridine thiolation [GO_REF:0000024]
   provides input for step 5 (ips1 tRNA 5-taurinomethyluridine synthase activity) [sequence orthology: GO_REF:0000051]
5. tRNA 5-taurinomethyluridine synthase activity, enabled by ips1 [sequence orthology: GO_REF:0000024]
   occurs in: mitochondrial matrix [GO_REF:0000036]
   part of: mitochondrial tRNA wobble uridine modification [GO_REF:0000033]
   is constitutively upstream of step 6 (SPCC576.06c tyrosine-tRNA ligase activity)
6. tyrosine-tRNA ligase activity, enabled by SPCC576.06c [biological aspect of ancestor: GO_REF:0000033]
   input: L-tyrosine zwitterion (located in mitochondrial matrix) [GO_REF:0000033, PMID 20106903]; SPMITTRNATYR.01
   occurs in: mitochondrial matrix [GO_REF:0000111]
   part of: tRNA aminoacylation for mitochondrial protein translation [GO_REF:0000111]
   provides input for step 7 (tuf1 protein-macromolecule adaptor activity) [biological aspect of ancestor, direct assay: GO_REF:0000033, PMID 20106903]
7. protein-macromolecule adaptor activity, enabled by tuf1 [author statement supported by traceable reference: PMID  28132884]
   input: alpha-aminoacyl-tRNA; mitochondrial small ribosomal subunit
   occurs in: mitochondrial matrix [GO_REF:0000024]
   part of: mitochondrial translational elongation [GO_REF:0000033, PMID 15695360]

Gene products: SPCC576.06c, SPMITTRNATYR.01, cca2, ips1, mss1, nfs1, slm3, tuf1